Organism: Mus musculus

Components:
- Nsl1 (Kinetochore-associated protein NSL1 homolog, UniProt Q8K305)
- Pmf1 (Polyamine-modulated factor 1, UniProt Q9CPV5)
- Mis12 (Protein MIS12 homolog, UniProt Q9CY25)
- Dsn1 (Kinetochore-associated protein DSN1 homolog, UniProt Q9CYC5)

Evidence: biological system reconstruction evidence based on inference from background scientific knowledge used in manual assertion (ECO:0005547)
References: PMID 21633384, PMID 23418356

Complex: Kinetochore MIS12 complex
Complex Portal accession: CPX-5701
Also called: MIND complex; Mtw1 complex homologue

Required for normal chromosome alignment and segregation, kinetochore formation during mitosis, proper kinetochore microtubule attachments and for the spindle assembly checkpoint. The complex plays a role in establishing a bipolar spindle-kinetochore interaction by joining kinetochore subunits contacting DNA to those contacting microtubules KNL1 (CPX-5702), MIS12 and NDC80 (CPX-551) form the KMN protein network.

Gene Ontology: attachment of spindle microtubules to kinetochore (GO:0008608); nucleus (GO:0005634); MIS12/MIND type complex (GO:0000444); spindle pole (GO:0000922); kinetochore (GO:0000776)